# ID1 (inhibitor of DNA binding 1)

Organism: Homo sapiens
Source: OmniPath curated transcription factor targets

Targets, with the resources that list them (1):
- ZNF148 (zinc finger protein 148): CollecTRI, TRRUST; PMID 21606196
